Equation: 4-epi-eremophilene + reduced [NADPH--hemoprotein reductase] + O2 = 4-epi-eremophilene-2beta-ol + oxidized [NADPH--hemoprotein reductase] + H2O + H(+)
Left side:
- 4-epi-eremophilene [(−)-4-epi-eremophilene]: CHEBI:142083; formula C15H24, charge 0; SMILES C=C(C)[C@@H]1CCC2=CCC[C@@H](C)[C@@]2(C)C1
- reduced [NADPH--hemoprotein reductase]: GENERIC:11964; reactive part FMNH2 (CHEBI:57618)
- O2 [dioxygen]: CHEBI:15379; formula O2, charge 0; SMILES O=O
Right side:
- 4-epi-eremophilene-2beta-ol [4-epi-eremophilene-2β-ol]: CHEBI:142084; formula C15H24O, charge 0; SMILES C=C(C)[C@@H]1CCC2=C[C@H](O)C[C@@H](C)[C@@]2(C)C1
- oxidized [NADPH--hemoprotein reductase]: GENERIC:11965; reactive part FMN (CHEBI:58210)
- H2O [water]: CHEBI:15377; formula H2O, charge 0; SMILES O
- H(+) [hydron]: CHEBI:15378; formula H, charge 1; SMILES [H+]
Reaction SMILES (left to right): C=C(C)[C@@H]1CCC2=CCC[C@@H](C)[C@@]2(C)C1.CC1=C(C)C=C2C(=C1)NC1=C(NC(=O)NC1=O)N2C[C@H](O)[C@H](O)[C@H](O)COP(=O)([O-])[O-].O=O>>C=C(C)[C@@H]1CCC2=C[C@H](O)C[C@@H](C)[C@@]2(C)C1.CC1=C(C)C=C2C(=C1)/N=C1/C(=O)[N-]C(=O)N=C1N2C[C@H](O)[C@H](O)[C@H](O)COP(=O)([O-])[O-].[H]O[H].[H+]
Status: approved, chemically balanced.

Literature: PMID:17715131

Enzyme classification: EC 1.14.14.151, premnaspirodiene oxygenase
Rhea entry RHEA:57676.
